BRL1 (SGD:S000001078)
GO-CAM causal activity model. Organism: Saccharomyces cerevisiae S288C.

Annotated activities:
- BRL1 acts in nuclear envelope organization [mutant phenotype: PMID 15882446]
- BRL1 acts in lipid homeostasis [genetic interaction, mutant phenotype: PMID 26432634]
- BRL1 acts causally upstream of or within nuclear membrane fusion (part of nuclear pore complex assembly) [mutant phenotype: PMID 41699387]
- BRL1 has no recorded molecular function [no data found: GO_REF:0000015]
Other statements:
- BRL1 (active in nuclear inner membrane) [direct assay: PMID 29439116]
- BRL1 (located in endoplasmic reticulum) [direct assay: PMID 15882446]
- BRL1 (located in endoplasmic reticulum) [high throughput direct assay: PMID 26928762]
- BRL1 (located in membrane) [direct assay: PMID 15882446]
- BRL1 (located in nuclear envelope) [direct assay: PMID 15882446]
- BRL1 (located in nuclear envelope) [direct assay: PMID 26432634]